Pathway figure: Baicalin Magnesium Salt Attenuates Lipopolysaccharide-Induced Acute Lung Injury via Inhibiting of TLR4/NFKB Signaling Pathway
Paper: Baicalin Magnesium Salt Attenuates Lipopolysaccharide-Induced Acute Lung Injury via Inhibiting of TLR4/NF-κB Signaling Pathway. Lin Zhang, et al. J Immunol Res. 2021;2021:6629531. PMC8205579, F7
Possible Homo sapiens genes, matched automatically to the figure's text: MYD88, TLR4, IRAK1, TRAF6, TNF, IL16

Caption: Regulation of LPS-induced TLR4/NF-κB signaling pathway by ubiquitination and phosphorylation. When NF-κB is not subjected to external stimulation, it can induce the assembly of an inactive IκB/p50/p65 trimer. After LPS stimulation, the activated TLR4 firstly forms a complex with MyD88. Then, the MyD88 complex promotes the phosphorylation of IRAK4, thereby further phosphorylates TRAF6, while detaching from MyD88. Ubiquitination of TRAF6 induces downstream IKK-mediated NF-κB signaling pathway, triggering downstream IκB phosphorylation and inactivation, which leads to NF-κB dimer breaking away from IκB, thereby entering the nucleus and acting on the original NF-κB response element, that is, the gene locus of binding to NF-κB. Thereafter, the transcriptional translation process is initiated, which leads to the expression of downstream genes related to inflammatory factors and chemokines.
